KEGG pathways from RNA seq data analysis (the downregulated genes are shown in green and upregulated genes are shown in red)
Effect of High Glucose on Embryological Development of Zebrafish, Brachyodanio, Rerio through Wnt Pathway. Ebony Thompson, et al. Int J Mol Sci. 2024 Sep;25(17). PMC11394885, F5

KEGG pathways from RNA seq data analysis (the downregulated genes are shown in green and upregulated genes are shown in red). (A) The glycolysis/gluconeogenesis pathway. (B) The Wnt signaling pathway

Possible Homo sapiens genes, matched automatically to the figure's text: LAT2, SMC3, BCL2L11, ALKBH1, PROC, PRAME, MARS1, SLA2
